Category: M13 metallopeptidases
Organism: Homo sapiens
Source: HGNC, mainclass

Members (7):
ECE1, ECE2, ECEL1, KEL, MME, MMEL1, PHEX